holo-ACP synthase / triphosphoribosyl-dephospho-CoA synthase
KEGG ortholog K13927
Symbol: citXG
EC: 2.7.7.61, 2.4.2.52

Reactions catalysed
ATP + Dephospho-CoA <=> 2'-(5-Triphosphoribosyl)-3'-dephospho-CoA + Adenine (R09675)
2'-(5-Triphosphoribosyl)-3'-dephospho-CoA + Apo-[acyl-carrier protein] <=> Acyl-carrier protein + Diphosphate (R10706)

Pathways
Two-component system (map02020)

Functional classification
Enzymes > 2. Transferases > 2.4  Glycosyltransferases > 2.4.2  Pentosyltransferases > 2.4.2.52  triphosphoribosyl-dephospho-CoA synthase
Enzymes > 2. Transferases > 2.7  Transferring phosphorus-containing groups > 2.7.7  Nucleotidyltransferases > 2.7.7.61  citrate lyase holo-[acyl-carrier protein] synthase

Cross-references
COG: COG3697 COG1767
GO: 0050519 0046917

References
San Mateo LR et al. The sodA gene of Haemophilus ducreyi encodes a hydrogen peroxide-inhibitable superoxide dismutase. Gene 207:251-7 (1998) PMID:9511768
